MNXR168511: reaction in the MetaNetX namespace

Reaction: a 1,2-diacyl-sn-glycero-3-phospho-(1'-sn-glycerol) (MNXM1364377) + H2O (WATER) = a fatty acid (MNXM1371144) + 1-acyl-sn-glycero-3-phospho-(1'-sn-glycerol) (MNXM97181)
Not balanced or not checked.
Compounds:
- a 1,2-diacyl-sn-glycero-3-phospho-(1'-sn-glycerol) (MNXM1364377; chebi:64716), C8H12O10P*2, charge -1, SMILES [*]C(=O)OC[C@H](COP(=O)([O-])OC[C@@H](O)CO)OC([*])=O
- H2O (WATER; mnx:WATER), H2O, charge 0, SMILES [H]O[H]
- a fatty acid (MNXM1371144; chebi:28868), CO2*, charge -1, SMILES [*]C(=O)[O-]
- 1-acyl-sn-glycero-3-phospho-(1'-sn-glycerol) (MNXM97181; chebi:64840), C7H13O9P*, charge -1, SMILES [*]C(=O)OC[C@@H](O)COP(=O)([O-])OC[C@@H](O)CO

The same reaction in each source database:
- Rhea 44416: a 1,2-diacyl-sn-glycero-3-phospho-(1'-sn-glycerol) + H2O = 1-acyl-sn-glycero-3-phospho-(1'-sn-glycerol) + a fatty acid + H(+)
